SOHLH2 (spermatogenesis and oogenesis specific basic helix-loop-helix 2)
Signalling relations curated in SPIKE. Organism: Homo sapiens.

- Interacts with: ELOA2 (Y2H) [PMID 16189514, 17145710]